Organism: Homo sapiens
Source: CORUM
Cell line: Sf9 cells
Purification: coimmunoprecipitation
Reference: PMID 25733868

Subunits (3):
- GNG7 (G protein subunit gamma 7): Guanine nucleotide-binding protein G(I)/G(S)/G(O) subunit gamma-7
- GNAS (GNAS complex locus): Guanine nucleotide-binding protein G(s) subunit alpha isoforms short
- GNB2 (G protein subunit beta 2): Guanine nucleotide-binding protein G(I)/G(S)/G(T) subunit beta-2

Complex: Heterotrimeric G protein complex (GNAS-L, GNB2, GNG7)
GNAS is alternatively spliced, the variant in this complex is GNAS-L.
Synonyms: GNAS-L-GNB2-GNG7 complex; G protein alpha-beta-gamma trimer; G-protein alpha(s)-L-beta2-gamma7 complex
Functions: heterotrimeric G-protein complex; signal transduction; regulation of G protein-coupled receptor signaling pathway
